Curated chemical-gene interactions, Comparative Toxicogenomics Database
Organism: organism not stated

Interactions in context:
- the compound results in decreased activity of [PPP3CA protein binds to PPP3R1 protein] (PMID 19880376)

Compound: Cantharidin (MeSH D002193)
